Organism: Homo sapiens

Complexes listed under this subunit:
1. [this subunit] x2 [PDB; PDB:4epu]

Subunit: ANGPT1